4-amino-4-deoxy-beta-L-arabinose-lipid A biosynthesis in Sodalis glossinidius (strain morsitans)

Class: Lipopolysaccharide metabolism

Member: Undecaprenyl phosphate-alpha-4-amino-4-deoxy-L-arabinose arabinosyl transferase 1, gene arnT1 (SG0291), UniProt Q2NWA9, EC 2.4.2.43
  4-amino-4-deoxy-alpha-L-arabinopyranosyl di-trans,octa-cis-undecaprenyl phosphate + lipid IVA = lipid IIA + di-trans,octa-cis-undecaprenyl phosphate.
  Location: Cell inner membrane; Multi-pass membrane protein
  Function: Catalyzes the transfer of the L-Ara4N moiety of the glycolipid undecaprenyl phosphate-alpha-L-Ara4N to lipid A. The modified arabinose is attached to lipid A and is required for resistance to polymyxin and cationic antimicrobial peptides.
  Evidence for the pathway: by sequence model
Member: Undecaprenyl phosphate-alpha-4-amino-4-deoxy-L-arabinose arabinosyl transferase 2, gene arnT2 (SG1841), UniProt Q2NRV9, EC 2.4.2.43
  4-amino-4-deoxy-alpha-L-arabinopyranosyl di-trans,octa-cis-undecaprenyl phosphate + lipid IVA = lipid IIA + di-trans,octa-cis-undecaprenyl phosphate.
  Location: Cell inner membrane; Multi-pass membrane protein
  Evidence for the pathway: by sequence model
